SynGO synapse annotation of Baiap2
Organism: Rattus norvegicus
Type: Gene Ontology causal activity model
Rationale: Figure 4 (b,c,e). IRSp53 is occasionally found in presynaptic boutons. A few particles can be seen at presynaptic sites (B,C,E). The stars indicate immunopositive presynaptic terminals.. Experimental description: Rat brain coronal sections (50 um thick). p. 870
Gene products: Baiap2

Annotated activities:
1. activity of Baiap2 [electron microscopy, immunodetection assay: PMID 15673667]
   occurs in: presynaptic cytosol (part of glutamatergic synapse (part of hippocampal formation)) [PMID 15673667]